A compound

## Properties
Formula: C23H34O5
Exact mass: 390.2406
Mol weight: 390.51
Sequence: 0 Mae  1 Mae  2 Mae  3 Mae  4 Mae  5 Mae  6 Mak  7 Mak  8 Man
Type: PK
Organism: Penicillium patulum
Gene: mlcA [UP:Q8J0F7]; mlcB [UP:Q8J0F5]

## Pathways
HMG-CoA reductase inhibitors (map07024)

This compound is Mevastatin.
KEGG compound C13963
Also called: Compactin; ML-236B

## Cross-references
CAS: 73573-88-3
PubChem: 7846932
KNApSAcK: C00000564
PDB-CCD: 2UO[PDBj]
NIKKAJI: J12.081B
